Regulated entity: HOMER2
Type: protein
Organism: Homo sapiens
Identifier: Q9NSB8
Protein name: Homer protein homolog 2

Curated causal relations that act on it:
- SMURF1 (E3 ubiquitin-protein ligase SMURF1) acts, with unknown effect, on HOMER2 by ubiquitination.
  Evidence (PMID 20804422; in vitro): Recombinant proteins were used to profile substrate ubiquitination by the Smurf1 ubiquitin ligase on a global scale using protein microarrays. T Proteins ubiquitinated on the protein microarray were confirmed as potential substrates of the Smurf1 activity using an off chip in vitro ubiquitination assay.